Reaction: S-adenosyl-L-homocysteine + H(+) + Cerivastatin-M31 + H2O = S-adenosyl-L-methionine + Cerivastatin-M23
Mass and charge balanced.
Compounds:
- S-adenosyl-L-homocysteine (MNXM1102167; chebi:57856), C14H20N6O5S, charge 0, SMILES NC1=NC=NC2=C1N=CN2[C@@H]1O[C@H](CSCC[C@H]([NH3+])C(=O)[O-])[C@@H](O)[C@H]1O
- H(+) (MNXM1; mnx:PROTON), H, charge 1, SMILES [H+]
- Cerivastatin-M31 (MNXM744670; biggM:crvsm31), C26H31FNNaO5, charge 0, SMILES COCC1=C(C2=CC=C(F)C=C2)C(C=CC2CC(O[Na])CC(=O)O2)=C(C(C)C)N=C1C(C)CO
- H2O (WATER; mnx:WATER), H2O, charge 0, SMILES [H]O[H]
- S-adenosyl-L-methionine (MNXM1363767; chebi:59789), C15H23N6O5S, charge 1, SMILES C[S+](CC[C@H]([NH3+])C(=O)[O-])C[C@H]1O[C@@H](N2C=NC3=C2N=CN=C3N)[C@H](O)[C@@H]1O
- Cerivastatin-M23 (MNXM744668; biggM:crvsm23), C25H31FNNaO6, charge 0, SMILES COCC1=C(C2=CC=C(F)C=C2)C(/C=C/C(O)CC(O)C(=O)O[Na])=C(C(C)C)N=C1C(C)CO

The same reaction in each source database:
- BiGG: S-Adenosyl-L-methionine + Cerivastatin-M23 = S-Adenosyl-L-homocysteine + H+ + H2O H2O + Cerivastatin-M31

Names: De-lactonization of cerivastatin-M31 to cerivastatin-M23 in hepatocytes

Source identifiers: BiGG DELACCRVSM23hc
MetaNetX MNXR155719
